PKI 166
Rattus, Comparative Toxicogenomics Database, MeSH C410026

PKI 166 metabolite results in decreased activity of protein:
- ABCB11 (PMID 15280219)

Interactions in context:
- PKI 166 metabolite inhibits the reaction [ABCB11 protein affects the uptake of Taurocholic Acid] (PMID 15280219)
- ABCC2 protein affects the transport of PKI 166 metabolite (PMID 15280219)
